MNXR120606: 3-acetylneosolaniol acyltransferase

Reaction: 3-methylbutanoyl-CoA (MNXM1363975) + 3-acetylneosolaniol (MNXM164211) = 3-acetyl T-2 toxin (MNXM164209) + CoA (MNXM727276)
Mass and charge balanced.
EC numbers: 2.3.1

The same reaction in each source database:
- MetaCyc RXN-17041 (3-acetylneosolaniol acyltransferase): 3-acetylneosolaniol + 3-methylbutanoyl-CoA => 3-acetyl T-2 toxin + coenzyme A
- ModelSEED rxn45337 (3-acetylneosolaniol acyltransferase): Isovaleryl-CoA + 3-acetylneosolaniol = CoA + 3-acetyl T-2
